isoleucine degradation

Organism: Saccharomyces cerevisiae S288C
Source: YeastPathways SGD 22.5

Identifier: PWY3O-4109
Synonyms: isoleucine degradation IV; Ehrlich pathway
Pathway class: L-isoleucine Degradation
Evidence: experimental
References: PMID 10753893, 8798704, 10989445, 8702755

Summary:
While Saccharomyces cerevisiae can use most amino acids as their sole nitrogen source, they can only use a few amino acids as a carbon source to support growth. This is in contrast to most eukaryotes and some fungi, which can metabolize amino acids completely, utilizing them as sole sources of carbon and nitrogen. S. cerevisiae degrade the branched-chain amino acids (iso-leucine, leucine, and valine) and the aromatic amino acids (tryptophan, phenylalanine, and tyrosine) via the Ehrlich pathway [PMID 10989420]. This pathway is comprised of the following steps: 1) deamination of the amino acid to the corresponding alpha-keto acid; 2) decarboxylation of the resulting alpha-keto acid to the respective aldehyde; and, 3) reduction of the aldehyde to form the corresponding long chain or complex alcohol, known as a fusel alcohol or fusel oil [PMID 10989420]. Fusel alcohols are important flavor and aroma compounds in yeast-fermented food products and beverages (as reported in [PMID 9546164]

Each of the three steps in branched-chain amino acid degradation can be catalyzed by more than one isozyme; which enzyme is used appears to depend on the amino acid, the carbon source and the stage of growth of the culture [PMID 12499363]. The initial transamination step in iso-leucine degradation can be catalyzed by either of the branched-chain amino acid transaminases BAT1 (mitochondrial) or BAT2 (cytosolic) [PMID 10989445, 8798704, 8702755]. The subsequent decarboxylation step can be catalyzed by any one of the five decarboxylases (Pdc1p, Pdc5p, Pdc6p, Thi3p, and Aro10p) [PMID 9546164, 10753893] and the final step can be catalyzed by any one of six alcohol dehydrogenases (Adh1p, Adh2p, Adh3p, Adh4p, Adh5p, and Sfa1p) [PMID 12499363].

Reactions in order:
1. L-isoleucine + 2-oxoglutarate <=> L-glutamate + (S)-3-methyl-2-oxopentanoate (EC 2.6.1.42; BRANCHED-CHAINAMINOTRANSFERILEU-RXN)
   enzyme: branched-chain amino acid transaminase, encoded by BAT2 (YJR148W); evidence: PMID 8798704, 10989445, 8702755
   enzyme: L-isoleucine:2-oxoglutarate aminotransferase, encoded by BAT1 (YHR208W); evidence: experimental, PMID 8798704, 8702755
2. H+ + (S)-3-methyl-2-oxopentanoate => 2-methylbutanal + CO2 (EC 4.1.1.72; 4.1.1.72-RXN)
   enzyme: 2-keto-3-methylvalerate carboxy-lyase, encoded by PDC6 (YGR087C), PDC5 (YLR134W), PDC1 (YLR044C); evidence: experimental, PMID 10753893
   enzyme: (3S)-3-methyl-2-oxopentanoate carboxy-lyase, encoded by ARO10 (YDR380W); cofactors: Mg2+, thiamine diphosphate; evidence: experimental, PMID 10753893. Note: ARO10 is one of five 2-oxo acid decarboxylases (PDC1, PDC5, PDC6, ARO10, and THI3) involved in amino acid catabolism in yeast via pathways known as the Ehrlich pathways. In these pathways, the amino acids are first transaminated to the corresponding 2-oxo acids, which are then decarboxylated by one or more of these decarboxylases to aldehydes. The aldehydes, in turn, are converted to alcohols, collectively known as fusel alcohols [PMID 12499363]. It was shown that either one of these 5 decarboxylases is sufficient to allow the catabolism of L-isoleucine to 2-methylbutanol [PMID 10753893].
   enzyme: 2-keto-methylvalerate decarboxylase, encoded by THI3 (YDL080C); evidence: experimental, PMID 10753893
3. reaction without a stored equation (RXN3O-4117)

Genes (13): BAT2, BAT1, PDC6, PDC5, PDC1, ARO10, THI3, ADH1, ADH2, ADH3, ADH4, ADH5, SFA1
